Organism: Shewanella pealeana ATCC 700345
Source: RegPrecise 3
Regulator type: RNA regulatory element
Size: 2 genes in 2 operons
Method: comparative genomics reconstruction; positions are relative to the first gene's start codon

Regulated operons:
- COG2119. Element: CGCATCCGCTTCAGG... at -230 (score 42.2). Genes: COG2119 (Spea_0640): Predicted memrane protein, COG2119.
- ykoY. Element: ATGCCTGCGTTTTGG... at -192 (score 49.3). Genes: ykoY (Spea_1566): Membrane protein TerC, possibly involved in tellurium resistance.

Regulon: yybP-ykoY regulon
Regulator family: RF00080
Regulog: yybP-ykoY - Shewanellaceae
